Curated chemical-gene interactions, Comparative Toxicogenomics Database
Organism: Lutjanus peru

Effects on cell and tissue processes:
- [Arsenic Trioxide affects reactive oxygen species metabolic process] which results in increased abundance of the compound, in Leukocytes, Intracellular Space (PMID 31207538)
- [Cadmium Chloride affects reactive oxygen species metabolic process] which results in increased abundance of the compound, in Leukocytes, Intracellular Space (PMID 31207538)
- [methylmercuric chloride affects reactive oxygen species metabolic process] which results in increased abundance of the compound, in Leukocytes, Intracellular Space (PMID 31207538)

Compound: Reactive Oxygen Species (MeSH D017382)
